A drug

Properties
  Formula: C19H38N4O10. xH2SO4

Efficacy
  Antibacterial

Class
  Antibacterial
  DG01447  Aminoglycoside antibiotic

This drug is Betamicin sulfate (USAN).
KEGG drug D03104

Classification
  Drug groups > Antibacterial > DG01447  Aminoglycoside antibiotic
  Antimicrobials > Antibacterials > Protein biosynthesis inhibitor > Aminoglycoside

Cross-references
  CAS: 43169-50-2
  PubChem: 17397259
  LigandBox: D03104
